# TRIB2
Organism: Homo sapiens
Modification: phosphorylation
Protein name: Tribbles homolog 2

Substrates and sites (the sources may list a subunit or partner of the modifying enzyme):
- PKM: Ser37 [SIGNOR; PMID 35790734]